Relations of Homo sapiens PHACTR4 in Comparative Toxicogenomics Database, through Pathway Commons
Pathway Commons computed the links between genes from records about chemicals. Many just mean that two genes share a chemical or a treatment in the cited papers.

PHACTR4 has its state changed by AQP7 [PMID 11972053, 32406909]; AQP9 [PMID 11972053, 19341753, 32406909]; AS3MT [PMID 28537708, 32406909]; CTSL [PMID 23968587, 32406909]; GSTO1 [PMID 16930657, 32406909]; OGA; PNP [PMID 12928150, 19248796, 32406909]; SLCO1B1 [PMID 16479312, 32406909].
PHACTR4 is affected by (-)-epigallocatechin 3-gallate [PMID 22079256]; Delta(9)-tetrahydrocannabinol [PMID 29691375]; FR900359 [PMID 37730182]; Lactic Acid [PMID 30851411]; arsenite(3-) [PMID 32406909]; atrazine [PMID 22378314, 25929836]; benzo[a]pyrene [PMID 27901495]; benzo[e]pyrene [PMID 30157460]; bisphenol A [PMID 33376534]; butanal [PMID 26079696]; cadmium atom [PMID 35301059]; caffeine [PMID 35688186]; cisplatin [PMID 27594783]; coumarin [PMID 35688186]; dicrotophos [PMID 28302478]; enzyme inhibitor [PMID 23301498]; formaldehyde [PMID 20655997]; ivermectin [PMID 32959892]; methapyrilene [PMID 30157460]; paracetamol [PMID 26690555]; potassium chromate [PMID 22079256]; quercetin [PMID 35688186]; urethane [PMID 28818685]; valproic acid [PMID 17292431, 24383497, 25979313, 28001369].
PHACTR4 is in a complex with G3BP1.